One subsystem of iNRG857_1313, a genome-scale metabolic model of Escherichia coli O83:H1 str. NRG 857C: 2 reactions and 2 genes.

1. Alcohol dehydrogenase Propanal, EC 1.1.1.202, 1.1.1.21, 1.1.1.2, 1.1.1.1, 1.1.1.51
   H+ + NADH + Propanal <-> NAD+ + 1-Propanol  (cytosol)
   Genes: NRG857_10220

2. Methylmalonate-semialdehyde dehydrogenase (propanol), EC 1.2.1.87
   CoA + NAD+ + Propanal <-> H+ + NADH + Propanoyl-CoA  (cytosol)
   Genes: NRG857_10215

Subsystem: 1 2 Propanediol Catabolism